Pathway figure: Inositol metabolic pathway in Bacillus subtilis (top) and organization of the relevant genes (bottom)
Paper: Bacillus subtilis IolQ (DegA) is a transcriptional repressor of iolX encoding NAD+-dependent scyllo-inositol dehydrogenase. Dong-Min Kang, et al. BMC Microbiol. 2017;17:154. PMC5504672, F1

Caption: Inositol metabolic pathway in Bacillus subtilis (top) and organization of the relevant genes (bottom). D-chiro- (DCI), myo- (MI), and scyllo-inositols (SI) were converted to scyllo-inosose (SIS) and degraded further via the metabolic pathway involving the series of Iol enzymes. 1KDCI, 1-keto-D-chiro-inositol
